4-nonylphenol
Dicentrarchus labrax, Comparative Toxicogenomics Database, MeSH C041594

4-nonylphenol results in decreased activity of protein:
- CYP1A1 (PMID 16219370)

4-nonylphenol results in decreased expression of protein:
- CYP1A1 (PMID 16219370)
